# Vipr1
Organism: Mus musculus
Protein name: Vasoactive intestinal polypeptide receptor 1

Ligands in cell-cell communication lists:
1. Adcyap1 (Pituitary adenylate cyclase-activating polypeptide): listed by Baccin 2020, Cain 2020, CellTalkDB, ConnectomeDB2025, Ding 2016, LIANA mouse consensus, NeuronChatDB, NicheNet v1, OmniPath ligrecextra, Skelly 2018, Yuzwa 2016; Neuropeptide; stimulation; secreted ligand; curators' verdict: not expressed; PMID 10835102, 11897681, 16930633, 8791009, 9928018, 11931347, 12429744, 36385145, 12488235, 32807782
2. Vip (VIP peptides): listed by Baccin 2020, Cain 2020, CellChatDB v2, CellTalkDB, ConnectomeDB2025, Ding 2016, LIANA mouse consensus, NeuronChatDB, NicheNet v1, Skelly 2018, Yuzwa 2016; VIP signalling; secreted signaling; Neuropeptide; secreted ligand; curators' verdict: not expressed; PMID 10655512, 31695683, 10801840, 11027527, 11931347, 15247290, 16930633, 8074647, 8390245, 8791009, 9152366, 9437714, 9454823, 9726637, 9928018, 10570056, 807467
3. Ghrh (Somatoliberin): listed by Baccin 2020, Cain 2020, CellChatDB v2, CellTalkDB, Ding 2016, LIANA mouse consensus, NicheNet v1, OmniPath ligrecextra, Skelly 2018; GHRH signalling; secreted signaling; stimulation; secreted ligand; curators' verdict: not expressed; PMID 10655511, 8791009
4. Sct (Secretin): listed by Baccin 2020, Cain 2020, ConnectomeDB2025, Ding 2016, NicheNet v1, OmniPath ligrecextra, Skelly 2018, Yuzwa 2016; inferred from the human pair; secreted ligand; curators' verdict: not expressed; PMID 12133828, 9437714
5. Gnas (Protein ALEX): listed by Baccin 2020, Cain 2020, LIANA mouse consensus, OmniPath ligrecextra, Skelly 2018; secreted ligand; curators' verdict: not expressed; PMID 36385145, 11812005, 32807782
6. Ptma (Prothymosin alpha): listed by Cain 2020, CellTalkDB, OmniPath ligrecextra, Skelly 2018; PMID 8886855
7. Adm (Pro-adrenomedullin): listed by LIANA mouse consensus, NicheNet v1, OmniPath ligrecextra; predicted; PMID 32196115
8. Adm2 (Protein ADM2): listed by LIANA mouse consensus, NicheNet v1, OmniPath ligrecextra; predicted; PMID 32196115
9. Avp (Vasopressin-neurophysin 2-copeptin): listed by LIANA mouse consensus, NicheNet v1, OmniPath ligrecextra; predicted; PMID 32196115
10. Calca (Calcitonin gene-related peptide 1): listed by LIANA mouse consensus, NicheNet v1, OmniPath ligrecextra; predicted; PMID 32196115
11. Calm1 (Calmodulin-1): listed by Cain 2020, NicheNet v1, OmniPath ligrecextra; predicted; PMID 32196115, 15670850
12. Cga (Glycoprotein hormones alpha chain): listed by LIANA mouse consensus, NicheNet v1, OmniPath ligrecextra; predicted; PMID 32196115
13. Crh (Corticotropin-releasing hormone): listed by LIANA mouse consensus, NicheNet v1, OmniPath ligrecextra; predicted; PMID 32196115
14. Fshb (Follitropin subunit beta): listed by LIANA mouse consensus, NicheNet v1, OmniPath ligrecextra; predicted; PMID 32196115
15. Gip (Gastric inhibitory polypeptide): listed by LIANA mouse consensus, NicheNet v1, OmniPath ligrecextra; predicted; PMID 32196115
16. Iapp (Islet amyloid polypeptide): listed by LIANA mouse consensus, NicheNet v1, OmniPath ligrecextra; predicted; PMID 32196115
17. Nps (Neuropeptide S): listed by LIANA mouse consensus, NicheNet v1, OmniPath ligrecextra; predicted; PMID 32196115
18. Pomc (Pro-opiomelanocortin): listed by LIANA mouse consensus, NicheNet v1, OmniPath ligrecextra; predicted; PMID 32196115
19. Pth (Parathyroid hormone): listed by LIANA mouse consensus, NicheNet v1, OmniPath ligrecextra; predicted; PMID 32196115
20. Pth2 (Tuberoinfundibular peptide of 39 residues): listed by LIANA mouse consensus, NicheNet v1, OmniPath ligrecextra; predicted; PMID 32196115
21. Rln3 (Relaxin-3): listed by LIANA mouse consensus, NicheNet v1, OmniPath ligrecextra; predicted; PMID 32196115
22. Gcg (Pro-glucagon): listed by NicheNet v1, OmniPath ligrecextra; predicted; PMID 32196115
23. Insl3 (Insulin-like 3): listed by LIANA mouse consensus, NicheNet v1; predicted
24. Lhb (Lutropin subunit beta): listed by LIANA mouse consensus, NicheNet v1; predicted
25. Pthlh (Parathyroid hormone-related protein): listed by LIANA mouse consensus, NicheNet v1; predicted
26. Tshb (Thyrotropin subunit beta): listed by LIANA mouse consensus, NicheNet v1; predicted
27. A0A0R4J003: listed by OmniPath ligrecextra; stimulation; PMID 15247290, 9152366, 11027527, 11931347, 10801840, 9437714, 8074647, 807467, 10655512, 8390245, 36385145, 9454823, 9928018, 12488235, 11897681, 16930633, 10570056, 8791009, 9726637, 10655511
28. A2RTV8: listed by OmniPath ligrecextra; PMID 32196115
29. Calcb (Calcitonin gene-related peptide 2): listed by NicheNet v1; predicted
30. E9Q4F3: listed by OmniPath ligrecextra; PMID 32196115
31. G3X9G6: listed by OmniPath ligrecextra; PMID 32196115
32. Q5RL10: listed by OmniPath ligrecextra; PMID 32196115
33. Q924X4: listed by OmniPath ligrecextra; PMID 32196115
34. Rln1 (Prorelaxin 1): listed by NicheNet v1; predicted